Curated chemical-gene interactions, Comparative Toxicogenomics Database
Organism: Apteronotus leptorhynchus

Effects on cell and tissue processes:
- the compound results in decreased locomotory behavior (PMID 30045017)
- the compound affects social behavior (PMID 30045017)
- the compound affects vocalization behavior (PMID 30045017)

Compound: Dronabinol (MeSH D013759)
